Data on one enzyme class from the literature (BRENDA) (part 2 of 4)
Reaction: [protein]-3-O-(N-acetyl-beta-D-glucosaminyl)-L-serine + H2O = [protein]-L-serine + N-acetyl-D-glucosamine

Metals and ions:
- EDTA, Mg2+, Fe3+, Ca2+, Mn2+, and Co2+ do not affect the activity; Rattus norvegicus [Dong 1994]
- Cd2+ (inhibits activity at 1 mM); Rattus norvegicus [Dong 1994]
- Cu2+ (inhibits activity at 1 mM); Rattus norvegicus [Dong 1994]
- Hg2+ (inhibits activity at 1 mM); Rattus norvegicus [Dong 1994]
- Zn2+ (inhibits activity at 1 mM); Rattus norvegicus [Dong 1994]

Activators (+):
- GlcN is found to provoke hyperglycemia. The insulin resistance index (HOMA-IR) increased. The beta-cell function index (HOMA-beta) diminished. Insulin release index (insulin/glucose) is less in the GlcN group than in the control. Muscle O-GlcNAcase activity diminished; Rattus norvegicus [Duran-Reyes 2010]
- addition of Triton X-100 does not increase activity; Rattus norvegicus [Dong 1994]

Inhibitors (-):
- GlcN-induced whole-body insulin resistance is related to tissue O-GlcNAcase activity and mRNA expression. O-GlcNAcase activity is posttranslationally inhibited during GlcN-induced insulin resistance; Rattus norvegicus [Duran-Reyes 2010]
- addition of 50 mM GalNAc does not inhibit the neutral hexosaminidase activity; GlcNAc analogs with no or small effect on the enzyme activity: N-acetylgalactosamine, 4-aminophenyl 1-thio-beta-D-galactopyranoside, (2-(acetylamino)-2-deoxy-beta-D-glucopyranosyl)-L-asparagine, 2-(acetylamino)-2-deoxy-N-hexanoyl-beta-D-glucopyranosylamine, 2-(acetylamino)-2-deoxy-1-O-phosphono-beta-D-glucopyranose, bromoconduritol, iodoacetic acid, N-acetylneuraminic acid; Rattus norvegicus [Dong 1994]
- methylnitrosourea (MNU), the nitric oxide-containing portion of streptozotocin: no significant inhibition observed; Homo sapiens [Lee 2006]
- streptozotocin does not appear to act as an irreversible inhibitor; Homo sapiens [Macauley 2005b]
- (3aS,5R,6S,7R,7aR)-5-(hydroxymethyl)-2-methyl-5,6,7,7a-tetrahydro-3aH-pyrano[3,2-d][1,3]thiazole-6,7-diol (NAG-thiazoline, inhibits also other functionally related enzymes); Homo sapiens [Macauley 2009]
- (3aS,5R,6S,7R,7aR)-5-(hydroxymethyl)-2-propyl-5,6,7,7a-tetrahydro-3aH-pyrano[3,2-d][1,3]thiazole-6,7-diol (NButGT, selective O-GlcNAcase inhibitor); Homo sapiens [Macauley 2009]
- (6S,7R,8R)-8-acetamido-6,7-dihydroxy-5-(hydroxymethyl)-N-phenyl-5,6,7,8-tetrahydroimidazo[1,2-a]pyridine-2-carboxamide (PUGNAc-imidazole hybrid); Homo sapiens [Macauley 2010]
- 1,2-dideoxy-2'-butyl-alpha-D-glucopyranoso-[2,1-d]-DELTA2'-thiazoline; Homo sapiens [Macauley 2005b]
- 1,2-dideoxy-2'-ethyl-alpha-D-glucopyranoso-[2,1-d]-DELTA2'-thiazoline; Homo sapiens [Macauley 2005b]
- 1,2-dideoxy-2'-isobutyl-alpha-D-glucopyranoso-[2,1-d]-DELTA2'-thiazoline; Homo sapiens [Macauley 2005b]
- 1,2-dideoxy-2'-isopropyl-alpha-D-glucopyranoso-[2,1-d]-DELTA2'-thiazoline; Homo sapiens [Macauley 2005b]
- 1,2-dideoxy-2'-methyl-alpha-D-glucopyranoso-[2,1-d]-DELTA2'-thiazoline (NAG-thiazoline); Bacteroides thetaiotaomicron [Dennis 2006]
- 1,2-dideoxy-2'-methyl-alpha-D-glucopyranoso-[2,1-d]-DELTA2'-thiazoline (an inhibitor that mimics the oxazoline intermediate proposed in the catalytic mechanism of family 20 glycoside hydrolases, is shown to act as a potent competitive inhibitor. NAG-thiazoline is therefore a potent inhibitor of O-GlcNAcase, binding about 21000fold more tightly than the parent saccharide, N-acetyl-beta-D-glucosaminide); Homo sapiens [Macauley 2005b]
- 1,2-dideoxy-2'-pentyl-alpha-D-glucopyranoso-[2,1-d]-DELTA2'-thiazoline; Homo sapiens [Macauley 2005b]
- 1,2-dideoxy-2'-propyl-alpha-D-glucopyranoso-[2,1-d]-DELTA2'-thiazoline; Homo sapiens [Macauley 2005b]
- 1,2-dideoxy-2'-propyl-alpha-D-glucopyranoso-[2,1-d]-DELTA2'-thiazoline (NButGT); Homo sapiens [Macauley 2010]
- 2-((6S,7R,8R)-8-acetamido-6,7-dihydroxy-5-(hydroxymethyl)-5,6,7,8-tetrahydroimidazo[1,2-a]pyridin-2-yl)acetate (NAGstatin); Homo sapiens [Macauley 2010]
- 2-(acetylamino)-2-deoxy-1-S-hexanoyl-1-thio-beta-D-glucopyranose (inhibits activity at 10 mM, 47.5% relative activity compared with activity without any addition of effector); Rattus norvegicus [Dong 1994]
- 2-[[1-[(2-acetamido-beta-D-glucopyranosylthiomethyl)-1H-1,2,3-triazol-4-yl]methyl]-1H-benzo[de]isoquinoline-1,3(2H)-dione (18.5% inhibition at 0.1 mM); Homo sapiens [Chen 2018]
- 2-[[1-[2-[(2-acetamido-beta-D-glucopyranosyl)thio]ethyl]-1H-1,2,3-triazol-4-yl]methyl]-1H-benzo[de]isoquinoline-1,3(2H)-dione (27.8% inhibition at 0.1 mM); Homo sapiens [Chen 2018]
- 2-[[1-[3-[(2-acetamido-beta-D-glucopyranosyl)thio]propyl]-1H-1,2,3-triazol-4-yl]methyl]-1H-benzo[de]isoquinoline-1,3(2H)-dione (22.7% inhibition at 0.1 mM); Homo sapiens [Chen 2018]
- 2-[[1-[4-[(2-acetamido-beta-D-glucopyranosyl)thio]butyl]-1H-1,2,3-triazol-4-yl]methyl]-1H-benzo[de]isoquinoline-1,3(2H)-dione (25.1% inhibition at 0.1 mM); Homo sapiens [Chen 2018]
- 2-[[1-[5-[(2-acetamido-beta-D-glucopyranosyl)thio]pentyl]-1H-1,2,3-triazol-4-yl]methyl]-1H-benzo[de]isoquinoline-1,3(2H)-dione (26% inhibition at 0.1 mM); Homo sapiens [Chen 2018]
- 2-[[1-[6-[(2-acetamido-beta-D-glucopyranosyl)thio]hexyl]-1H-1,2,3-triazol-4-yl]methyl]-1H-benzo[de]isoquinoline-1,3(2H)-dione (25.7% inhibition at 0.1 mM); Homo sapiens [Chen 2018]
- 2-acetamido-2-deoxy-D-gluconhydroxime-1,5-lactone (inhibits activity at 0.1 mM, 6.7% relative activity compared with activity without any addition of effector); Rattus norvegicus [Dong 1994]
- 2-acetamindo-1-amino-1,2-dideoxy-beta-D-glucopyranose (inhibits activity at 10 mM, 3.2% relative activity compared with activity without any addition of effector); Rattus norvegicus [Dong 1994]
- 2-acetamindo-1-azido-1,2-dideoxy-beta-D-glucopyranose (inhibits activity at 10 mM, 19.3% relative activity compared with activity without any addition of effector); Rattus norvegicus [Dong 1994]
- 2-acetamindo-1-bromo-1,2-dideoxy-beta-D-glucopyranose (inhibits activity at 10 mM, 34.8% relative activity compared with activity without any addition of effector); Rattus norvegicus [Dong 1994]
- 2-amino-1H-benzo[de]isoquinoline-1,3(2H)-dione (22.2% inhibition at 0.1 mM); Homo sapiens [Chen 2018]
- 5-(trifluoromethyl)-2,3-dihydro-1H-1,4-diazepine; Clostridium perfringens, Homo sapiens [Borodkin 2018]
- Ala-Cys(S-GlcNAc)-Ala (pseudosubstrate); Clostridium perfringens [Rao 2006]
- alpha-D-mannose (inhibits activity at 10 mM, 62.6% relative activity compared with activity without any addition of effector); Rattus norvegicus [Dong 1994]
- amen ändern: (3aR,5R,6S,7R,7aR)-2-(ethylamino)-5-(hydroxymethyl)-5,6,7,7a-tetrahydro-3aH-pyrano[3,2-d][1,3]thiazole-6,7-diol (thiamet-G); Homo sapiens [Macauley 2010]
- castanospermine (inhibits activity at 10 mM, 32.7% relative activity compared with activity without any addition of effector); Rattus norvegicus [Dong 1994]
- Cd2+ (inhibits activity at 1 mM, 7.7% relative activity compared with activity without any addition of effector); Rattus norvegicus [Dong 1994]
- Cu2+ (inhibits activity at 1 mM, 1% relative activity compared with activity without any addition of effector); Rattus norvegicus [Dong 1994]
- D-glucosamine (inhibits activity at 10 mM, 60.7% relative activity compared with activity without any addition of effector); Rattus norvegicus [Dong 1994]
- deoxynojirimycin (slight inhibition); Rattus norvegicus [Dong 1994]
- GalNAc (an inhibitor of other hexosaminidases); Rattus norvegicus [Duran-Reyes 2010]
- GlcNAc; Homo sapiens [Macauley 2009, Macauley 2005b]
- GlcNAcstatin A (GlcNAcstatin A carries a carboxymethyl group, GlcNAcstatins are the most potent human O-GlcNAcase inhibitors, inhibiting the enzyme in the sub-nanomolar to nanomolar range); Homo sapiens [Dorfmueller 2009]
- GlcNAcstatin B; Clostridium perfringens, Homo sapiens [Borodkin 2018, Mariappa 2015]
- GlcNAcstatin B (GlcNAcstatin B carries a phenylethyl moiety. GlcNAcstatins are the most potent human O-GlcNAcase inhibitors, inhibiting the enzyme in the sub-nanomolar to nanomolar range); Homo sapiens [Dorfmueller 2009]
- GlcNAcstatin BF; Clostridium perfringens, Homo sapiens [Borodkin 2018]
- GlcNAcstatin C; Clostridium perfringens, Homo sapiens [Borodkin 2018]
- GlcNAcstatin C (GlcNAcstatin C carriesa phenylethyl moiety. GlcNAcstatins are the most potent human O-GlcNAcase inhibitors, inhibiting the enzyme in the sub-nanomolar to nanomolar range); Homo sapiens [Dorfmueller 2009]
- GlcNAcstatin C (GlcNAcstatin C carriesa phenylethyl moiety. GlcNAcstatins are the most potent human OGA inhibitors, inhibiting the enzyme in the sub-nanomolar to nanomolar range); Clostridium perfringens [Dorfmueller 2009]
- GlcNAcstatin D (GlcNAcstatin D carries a phenylethyl moiety. GlcNAcstatins are the most potent human O-GlcNAcase inhibitors, inhibiting the enzyme in the sub-nanomolar to nanomolar range); Homo sapiens [Dorfmueller 2009]
- GlcNAcstatin E (GlcNAcstatin E carries a phenylethyl moiety. GlcNAcstatins are the most potent human O-GlcNAcase inhibitors, inhibiting the enzyme in the sub-nanomolar to nanomolar range); Homo sapiens [Dorfmueller 2009]
- GlcNAcstatin G; Clostridium perfringens, Homo sapiens [Borodkin 2018]
- Hg2+ (inhibits activity at 1 mM, 6% relative activity compared with activity without any addition of effector); Rattus norvegicus [Dong 1994]
- HPDP-biotin (treatment with a sulfhydrylspecific biotinylation reagent, HPDP-biotin, to biotinylate any accessible free cysteine residue in the native enzyme. Treatment is able to inhibit enzymatic activity, suggesting that the cysteine residue playing a role in catalysis is modified); Mus musculus [Toleman 2006]
- LOGNAc (i.e. 2-acetamido-2-deoxy-D-gluconhydroximo-1,5-lactone); Homo sapiens [Chen 2018]
- methyl alpha-D-mannose (inhibits activity at 10 mM, 11.3% relative activity compared with activity without any addition of effector. Other sugars and sugar analogs do not inhibit with exception of methyl-alpha-D-mannose); Rattus norvegicus [Dong 1994]
- N-((1R,2R,5S,6R)-2-amino-5,6-dihydroxycyclohex-3-enyl)acetamide (1-acetamido-epi-valienamine); Homo sapiens [Macauley 2010]
- N-((3R,4R,5R,6S)-3,5,6-trihydroxy-7-(hydroxymethyl)azepan-4-yl)acetamide (acetamido-azepane); Homo sapiens [Macauley 2010]
- N-((3S,4R,5R,Z)-4,5-dihydroxy-6-(hydroxymethyl)-2-(phenylcarbamoyloxyimino)tetrahydro-2H-pyran-3-yl)butyramide (butyl-PUGNAc); Homo sapiens [Macauley 2010]
- N-((6S,7R,8R)-6,7-dihydroxy-5-(hydroxymethyl)-2-phenethyl-5,6,7,8-tetrahydroimidazo[1,2-a]pyridin-8-yl)isobutyramide (GlcNAcstatin); Homo sapiens [Macauley 2010]
- N-(1,3-dioxo-1H-benzo[de]isoquinolin-2(3H)-yl)-2-[(2-acetamido-beta-D-glucopyranosyl)thio]acetamide (31.1% inhibition at 0.1 mM); Homo sapiens [Chen 2018]
- N-[(2Z,3R,4R,5S,6R)-4,5-dihydroxy-6-(hydroxymethyl)-2-[[(phenylcarbamoyl)oxy]imino]tetrahydro-2H-pyran-3-yl]acetamide (PUGNAc, inhibits also other functionally related enzymes); Homo sapiens [Macauley 2009]
- N-[2-(1,3-dioxo-1H-benzo[de]isoquinolin-2(3H)-yl)ethyl]-2-[(2-acetamido-beta-D-glucopyranosyl) thio]acetamide (38.6% inhibition at 0.1 mM); Homo sapiens [Chen 2018]
- N-[2-(1,3-dioxo-1H-benzo[de]isoquinolin-2(3H)-yl)ethyl]-3-[(2-acetamido-beta-D-glucopyranosyl)thio]propanamide (66.9% inhibition at 0.1 mM); Homo sapiens [Chen 2018]
- N-[3-(1,3-dioxo-1H-benzo[de]isoquinolin-2(3H)-yl)propyl]-2-[(2-acetamido-beta-D-glucopyranosyl)thio]acetamide (97.6% inhibition at 0.1 mM); Homo sapiens [Chen 2018]
- N-[3-(1,3-dioxo-1H-benzo[de]isoquinolin-2(3H)-yl)propyl]-3-[(2-acetamido-beta-D-glucopyranosyl)thio]propanamide (59.4% inhibition at 0.1 mM); Homo sapiens [Chen 2018]
- N-[4-(1,3-dioxo-1H-benzo[de]isoquinolin-2(3H)-yl)butyl]-2-[(2-acetamido-beta-D-glucopyranosyl)thio]acetamide (50% inhibition at 0.1 mM); Homo sapiens [Chen 2018]
- N-[4-(1,3-dioxo-1H-benzo[de]isoquinolin-2(3H)-yl)butyl]-3-[(2-acetamido-beta-D-glucopyranosyl)thio]propanamide (34.3% inhibition at 0.1 mM); Homo sapiens [Chen 2018]
- N-acetyl-D-glucosamine (inhibits activity at 10 mM, 40% relative activity compared with activity without any addition of effector); Rattus norvegicus [Dong 1994]
- N-acetylglucosamino-1,5-lactone oxime (LOGNAc); Homo sapiens [Macauley 2010]
- N-ethylmaleimide (inhibits activity at 10 mM, 15.3% relative activity compared with activity without any addition of effector); Rattus norvegicus [Dong 1994]
- N-ethylmaleimide (treatment is able to inhibit enzymatic activity, suggesting that the cysteine residue playing a role in catalysis is modified); Mus musculus [Toleman 2006]
- N-methyl-deoxynojirimycin (inhibits activity at 10 mM, 73.5% relative activity compared with activity without any addition of effector); Rattus norvegicus [Dong 1994]
- NaCl (high salt, 1.0 M NaCl, inhibits enzyme activity by 50% compared with activity without any addition of effector); Rattus norvegicus [Dong 1994]
- NAG-thiazoline; Homo sapiens [Macauley 2010, Chen 2018]
- naphthalimide; Homo sapiens [Chen 2018]
- O-(2-acetamido-2-deoxy-D-glucopyranosylidene)amino N-phenylcarbamate (PUGNAc); Homo sapiens [Dorfmueller 2009]
- O-(2-acetamido-2-deoxy-D-glucopyranosylidene)amino N-phenylcarbamate (inhibitor of both human O-GlcNAcase and human beta-hexosaminidase); Homo sapiens [Stubbs 2006]
- O-(2-acetamido-2-deoxy-D-glucopyranosylidene)amino-N-phenyl carbamate (PUGNAc); Homo sapiens, Rattus norvegicus [Macauley 2010, Duran-Reyes 2010]
- O-(2-acetamido-2-deoxy-D-glucopyranosylidene)amino-N-phenylcarbamate (PUGNAc); Rattus norvegicus, Homo sapiens, Bacteroides thetaiotaomicron [Ngoh 2009, Lee 2006, Kim 2006, Macauley 2005b, Dennis 2006]
- O-(2-acetamido-2-deoxy-D-glucopyranosylidene)amino-N-phenylcarbamate (PUGNAc, transition state mimic); Clostridium perfringens [Rao 2006]
- O-(2-acetamido-2-deoxy-D-glucopyranosylidene)amino-N-phenylcarbamate (inhibits activity at 0.1 mM, 4.1% relative activity compared with activity without any addition of effector); Rattus norvegicus [Dong 1994]
- O-(2-deoxy-2-butamido-D-glucopyranosylidene)amino N-phenylcarbamate (inhibitor of both human O-GlcNAcase and human beta-hexosaminidase); Homo sapiens [Stubbs 2006]
- O-(2-deoxy-2-hexamido-D-glucopyranosylidene)amino N-phenylcarbamate (inhibitor of both human O-GlcNAcase and human beta-hexosaminidase); Homo sapiens [Stubbs 2006]
- O-(2-deoxy-2-isobutamido-D-glucopyranosylidene)amino N-phenylcarbamate (inhibitor of both human O-GlcNAcase and human beta-hexosaminidase); Homo sapiens [Stubbs 2006]
- O-(2-deoxy-2-isovaleramido-D-glucopyranosylidene)amino N-phenylcarbamate (inhibitor of both human O-GlcNAcase and human beta-hexosaminidase); Homo sapiens [Stubbs 2006]
- O-(2-deoxy-2-propamido-D-glucopyranosylidene)amino N-phenylcarbamate (inhibitor of both human O-GlcNAcase and human beta-hexosaminidase); Homo sapiens [Stubbs 2006]
- O-(2-deoxy-2-valeramido-D-glucopyranosylidene)amino N-phenylcarbamate (inhibitor of both human O-GlcNAcase and human beta-hexosaminidase); Homo sapiens [Stubbs 2006]
- p-aminophenyl-S-GlcNAc (inhibits activity at 10 mM, 76.3% relative activity compared with activity without any addition of effector); Rattus norvegicus [Dong 1994]
- PUGNAc (i.e. O-(2-acetamido-2-deoxy-D-glucopyranosylidenamino) N-phenylcarbamate); Homo sapiens [Elsen 2017]
- PUGNAc (i.e. O-(2-acetamido-2-deoxy-D-glucopyranosylidenamino) N-phenylcarbamate, 98.9% inhibition at 0.1 mM); Homo sapiens [Chen 2018]
- Sn2+ (inhibits activity at 1 mM, 57.6% relative activity compared with activity without any addition of effector); Rattus norvegicus [Dong 1994]
- streptozotocin; Homo sapiens [Macauley 2010]
- streptozotocin (STZ); Bacteroides thetaiotaomicron [Dennis 2006]
- streptozotocin (STZ, diabetogenic compound, acts as a suicide inhibitor); Clostridium perfringens [Rao 2006]
- streptozotocin (STZ, significantly dose-dependently inhibited recombinant O-GlcNAcase); Homo sapiens [Lee 2006]
- streptozotocin (binds in the enzyme active site in its intact form, without the formation of a covalent adduct, weak inhibitor); Bacteroides thetaiotaomicron [He 2009]
- streptozotocin (poor inhibitor); Homo sapiens [Stubbs 2006]
- thiamet G; Clostridium perfringens, Homo sapiens [Borodkin 2018, Elsen 2017]
- Tris (high salt, 75 mM, inhibits enzyme activity by 50% compared with activity without any addition of effector); Rattus norvegicus [Dong 1994]
- UDP-GlcNAc (inhibits activity at 10 mM, 78.1% relative activity compared with activity without any addition of effector); Rattus norvegicus [Dong 1994]
- Zn2+ (inhibits activity at 1 mM, 7.3% relative activity compared with activity without any addition of effector); Rattus norvegicus [Dong 1994]

Ki:
- 0.00000008 mM for thiamet G (truncated enzyme OGA57-400/544-705, pH and temperature not specified in the publication); Homo sapiens [Elsen 2017]
- 0.00000025 mM for thiamet G (full-length enzyme, pH and temperature not specified in the publication); Homo sapiens [Elsen 2017]
- 0.00000042 mM for GlcNAcstatin B; Homo sapiens [Dorfmueller 2009]
- 0.00000043 mM for thiamet G (truncated enzyme OGA14-400/554-705, pH and temperature not specified in the publication); Homo sapiens [Elsen 2017]
- 0.00000074 mM for GlcNAcstatin D; Homo sapiens [Dorfmueller 2009]
- 0.000004 mM for N-((6S,7R,8R)-6,7-dihydroxy-5-(hydroxymethyl)-2-phenethyl-5,6,7,8-tetrahydroimidazo[1,2-a]pyridin-8-yl)isobutyramide; Homo sapiens [Macauley 2010]
- 0.0000043 mM for GlcNAcstatin A; Homo sapiens [Dorfmueller 2009]
- 0.0000044 mM for GlcNAcstatin C; Homo sapiens [Dorfmueller 2009]
- 0.0000046 mM for GlcNAcstatin C (wild-type); Clostridium perfringens [Dorfmueller 2009]
- 0.0000054 mM for O-(2-acetamido-2-deoxy-D-glucopyranosylidene)amino-N-phenylcarbamate; Clostridium perfringens [Rao 2006]
- 0.0000058 mM for thiamet G (truncated enzyme OGA1-662, pH and temperature not specified in the publication); Homo sapiens [Elsen 2017]
- 0.0000066 mM for PUGNAc (truncated enzyme OGA57-400/544-705, pH and temperature not specified in the publication); Homo sapiens [Elsen 2017]
- 0.0000123 mM for PUGNAc (truncated enzyme OGA14-400/554-705, pH and temperature not specified in the publication); Homo sapiens [Elsen 2017]
- 0.0000163 mM for GlcNAcstatin G (pH and temperature not specified in the publication); Clostridium perfringens [Borodkin 2018]
- 0.000021 mM for amen ändern: (3aR,5R,6S,7R,7aR)-2-(ethylamino)-5-(hydroxymethyl)-5,6,7,7a-tetrahydro-3aH-pyrano[3,2-d][1,3]thiazole-6,7-diol; Homo sapiens [Macauley 2010]
- 0.0000214 mM for GlcNAcstatin G (pH and temperature not specified in the publication); Homo sapiens [Borodkin 2018]
- 0.0000232 mM for GlcNAcstatin B (pH and temperature not specified in the publication); Homo sapiens [Borodkin 2018]
- 0.000035 mM for O-(2-acetamido-2-deoxy-D-glucopyranosylidene)amino N-phenylcarbamate; Homo sapiens [Dorfmueller 2009]
- 0.000037 mM for thiamet G (pH and temperature not specified in the publication); Clostridium perfringens [Borodkin 2018]
- 0.00004 mM for PUGNAc (full-length enzyme, pH and temperature not specified in the publication); Homo sapiens [Elsen 2017]
- 0.000046 mM for O-(2-acetamido-2-deoxy-D-glucopyranosylidene)amino N-phenylcarbamate; Homo sapiens [Stubbs 2006]
- 0.000046 mM for O-(2-acetamido-2-deoxy-D-glucopyranosylidene)amino-N-phenylcarbamate; Homo sapiens [Macauley 2005b]
- 0.00005 mM for O-(2-acetamido-2-deoxy-D-glucopyranosylidene)amino-N-phenyl carbamate; Homo sapiens [Macauley 2010]
- 0.000052 mM for O-(2-acetamido-2-deoxy-D-glucopyranosylidene)amino-N-phenylcarbamate; Rattus norvegicus [Dong 1994]
- 0.000066 mM for GlcNAcstatin B (pH and temperature not specified in the publication); Clostridium perfringens [Borodkin 2018]
- 0.00007 mM for 1,2-dideoxy-2'-methyl-alpha-D-glucopyranoso-[2,1-d]-DELTA2'-thiazoline; Homo sapiens [Macauley 2005b]
- 0.000074 mM for GlcNAcstatin C (W490A mutant); Clostridium perfringens [Dorfmueller 2009]
- 0.00008 mM for NAG-thiazoline; Homo sapiens [Macauley 2010]
- 0.0000981 mM for GlcNAcstatin C (V331C mutant); Clostridium perfringens [Dorfmueller 2009]
- 0.00012 mM for 1,2-dideoxy-2'-ethyl-alpha-D-glucopyranoso-[2,1-d]-DELTA2'-thiazoline; Homo sapiens [Macauley 2005b]
- 0.0001531 mM for thiamet G (pH and temperature not specified in the publication); Homo sapiens [Borodkin 2018]
- 0.00018 mM for 1,2-dideoxy-2'-methyl-alpha-D-glucopyranoso-[2,1-d]-DELTA2'-thiazoline (at pH 7.4, using 4-nitrophenyl N-acetyl-beta-D-glucosaminide as a substrat); Homo sapiens [Macauley 2005b]
- 0.00023 mM for 1,2-dideoxy-2'-propyl-alpha-D-glucopyranoso-[2,1-d]-DELTA2'-thiazoline; Homo sapiens [Macauley 2005b]
- 0.00042 mM for 2-((6S,7R,8R)-8-acetamido-6,7-dihydroxy-5-(hydroxymethyl)-5,6,7,8-tetrahydroimidazo[1,2-a]pyridin-2-yl)acetate; Homo sapiens [Macauley 2010]
- 0.00059 mM for PUGNAc (truncated enzyme OGA1-662, pH and temperature not specified in the publication); Homo sapiens [Elsen 2017]
- 0.0006 mM for (3aS,5R,6S,7R,7aR)-5-(hydroxymethyl)-2-propyl-5,6,7,7a-tetrahydro-3aH-pyrano[3,2-d][1,3]thiazole-6,7-diol (OGA-FL); Homo sapiens [Macauley 2009]
- 0.0006 mM for 1,2-dideoxy-2'-propyl-alpha-D-glucopyranoso-[2,1-d]-DELTA2'-thiazoline; Homo sapiens [Macauley 2010]
- 0.0012 mM for O-(2-deoxy-2-propamido-D-glucopyranosylidene)amino N-phenylcarbamate; Homo sapiens [Stubbs 2006]
- 0.0015 mM for (3aS,5R,6S,7R,7aR)-5-(hydroxymethyl)-2-propyl-5,6,7,7a-tetrahydro-3aH-pyrano[3,2-d][1,3]thiazole-6,7-diol (OGA-NV); Homo sapiens [Macauley 2009]
- 0.0015 mM for 1,2-dideoxy-2'-butyl-alpha-D-glucopyranoso-[2,1-d]-DELTA2'-thiazoline; Homo sapiens [Macauley 2005b]
- 0.0016 mM for 1,2-dideoxy-2'-isopropyl-alpha-D-glucopyranoso-[2,1-d]-DELTA2'-thiazoline; Homo sapiens [Macauley 2005b]
- 0.0016 mM for N-acetylglucosamino-1,5-lactone oxime; Homo sapiens [Macauley 2010]
- 0.00168 mM for 2-acetamido-2-deoxy-D-gluconhydroxime-1,5-lactone; Rattus norvegicus [Dong 1994]
- 0.0024 mM for N-((3S,4R,5R,Z)-4,5-dihydroxy-6-(hydroxymethyl)-2-(phenylcarbamoyloxyimino)tetrahydro-2H-pyran-3-yl)butyramide; Homo sapiens [Macauley 2010]
- 0.0024 mM for O-(2-deoxy-2-butamido-D-glucopyranosylidene)amino N-phenylcarbamate; Homo sapiens [Stubbs 2006]
- 0.0031 mM for thiamet G (truncated enzyme OGA14-400, pH and temperature not specified in the publication); Homo sapiens [Elsen 2017]
- 0.0038 mM for (6S,7R,8R)-8-acetamido-6,7-dihydroxy-5-(hydroxymethyl)-N-phenyl-5,6,7,8-tetrahydroimidazo[1,2-a]pyridine-2-carboxamide; Homo sapiens [Macauley 2010]
- 0.0057 mM for 1,2-dideoxy-2'-isobutyl-alpha-D-glucopyranoso-[2,1-d]-DELTA2'-thiazoline; Homo sapiens [Macauley 2005b]
- 0.0062 mM for N-((1R,2R,5S,6R)-2-amino-5,6-dihydroxycyclohex-3-enyl)acetamide; Homo sapiens [Macauley 2010]
- 0.0085 mM for GlcNAcstatin E; Homo sapiens [Dorfmueller 2009]
- 0.009 mM for O-(2-deoxy-2-isobutamido-D-glucopyranosylidene)amino N-phenylcarbamate; Homo sapiens [Stubbs 2006]
- 0.009 mM for thiamet G (truncated enzyme OGA14-341, pH and temperature not specified in the publication); Homo sapiens [Elsen 2017]
- 0.011 mM for N-((3R,4R,5R,6S)-3,5,6-trihydroxy-7-(hydroxymethyl)azepan-4-yl)acetamide; Homo sapiens [Macauley 2010]
- 0.011 mM for PUGNAc (truncated enzyme OGA14-400, pH and temperature not specified in the publication); Homo sapiens [Elsen 2017]
- 0.04 mM for O-(2-deoxy-2-valeramido-D-glucopyranosylidene)amino N-phenylcarbamate; Homo sapiens [Stubbs 2006]
- 0.057 mM for 1,2-dideoxy-2'-pentyl-alpha-D-glucopyranoso-[2,1-d]-DELTA2'-thiazoline; Homo sapiens [Macauley 2005b]
- 0.06 mM for PUGNAc (truncated enzyme OGA14-341, pH and temperature not specified in the publication); Homo sapiens [Elsen 2017]
- 0.146 mM for 5-(trifluoromethyl)-2,3-dihydro-1H-1,4-diazepine (pH and temperature not specified in the publication); Clostridium perfringens [Borodkin 2018]
- 0.151 mM for 2-acetamindo-1-amino-1,2-dideoxy-beta-D-glucopyranose; Rattus norvegicus [Dong 1994]
- 0.19 mM for O-(2-deoxy-2-isovaleramido-D-glucopyranosylidene)amino N-phenylcarbamate; Homo sapiens [Stubbs 2006]
- 0.21 mM for O-(2-deoxy-2-hexamido-D-glucopyranosylidene)amino N-phenylcarbamate; Homo sapiens [Stubbs 2006]
- 1.14 mM for 2-acetamindo-1-azido-1,2-dideoxy-beta-D-glucopyranose; Rattus norvegicus [Dong 1994]
- 1.5 mM for GlcNAc (pH 6.5); Homo sapiens [Macauley 2005b]
- 1.5 mM for streptozotocin; Homo sapiens [Macauley 2010]
- 1.5 mM for streptozotocin (poor inhibitor); Homo sapiens [Stubbs 2006]
- 3.9 mM for N-acetyl-D-glucosamine; Rattus norvegicus [Dong 1994]

IC50:
- 0.0000086 mM for O-(2-acetamido-2-deoxy-D-glucopyranosylidene)amino-N-phenylcarbamate (wild-type); Clostridium perfringens [Rao 2006]
- 0.00001 mM for O-(2-acetamido-2-deoxy-D-glucopyranosylidene)amino-N-phenylcarbamate (N390A mutant); Clostridium perfringens [Rao 2006]
- 0.0000145 mM for GlcNAcstatin B (pH and temperature not specified in the publication); Clostridium perfringens [Borodkin 2018]
- 0.000024 mM for O-(2-acetamido-2-deoxy-D-glucopyranosylidene)amino-N-phenylcarbamate (W490A mutant); Clostridium perfringens [Rao 2006]
- 0.0000429 mM for GlcNAcstatin G (pH and temperature not specified in the publication); Clostridium perfringens [Borodkin 2018]
- 0.0000578 mM for GlcNAcstatin G (pH and temperature not specified in the publication); Homo sapiens [Borodkin 2018]
- 0.0000626 mM for thiamet G (pH and temperature not specified in the publication); Clostridium perfringens [Borodkin 2018]
- 0.0000632 mM for GlcNAcstatin B (pH and temperature not specified in the publication); Homo sapiens [Borodkin 2018]
- 0.00015 mM for O-(2-acetamido-2-deoxy-D-glucopyranosylidene)amino-N-phenylcarbamate; Rattus norvegicus [Dong 1994]
- 0.0001501 mM for thiamet G (pH and temperature not specified in the publication); Homo sapiens [Borodkin 2018]
- 0.0049 mM for Ala-Cys(S-GlcNAc)-Ala; Clostridium perfringens [Rao 2006]
- 0.007 mM for 2-acetamido-2-deoxy-D-gluconhydroxime-1,5-lactone; Rattus norvegicus [Dong 1994]
- 0.064 mM for streptozotocin; Clostridium perfringens [Rao 2006]
- 0.1 mM for N-[4-(1,3-dioxo-1H-benzo[de]isoquinolin-2(3H)-yl)butyl]-2-[(2-acetamido-beta-D-glucopyranosyl)thio]acetamide (at pH 6.5 and 30°C); Homo sapiens [Chen 2018]
- 0.16 mM for 2-acetamindo-1-amino-1,2-dideoxy-beta-D-glucopyranose; Rattus norvegicus [Dong 1994]
- 1.5 mM for 2-acetamindo-1-azido-1,2-dideoxy-beta-D-glucopyranose; Rattus norvegicus [Dong 1994]
- 30 mM for D-glucosamine; Rattus norvegicus [Dong 1994]
- 7 mM for N-acetyl-D-glucosamine; Rattus norvegicus [Dong 1994]

KM:
- 0.0029 mM for 4-methylumbelliferyl N-acetyl-beta-D-glucosaminide (wild-type); Clostridium perfringens [Rao 2006]
- 0.0029 mM for 4-methylumbelliferyl-N-acetyl-beta-D-glucosaminide (wild-type); Clostridium perfringens [Dorfmueller 2009]
- 0.003 mM for 4-methylumbelliferyl N-acetyl-beta-D-glucosaminide (D297N mutant); Clostridium perfringens [Rao 2006]
- 0.0031 mM for 4-methylumbelliferyl N-acetyl-beta-D-glucosaminide (N390A mutant); Clostridium perfringens [Rao 2006]
- 0.004 mM for 4-methylumbelliferyl N-acetyl-beta-D-glucosaminide (D298N mutant); Clostridium perfringens [Rao 2006]
- 0.0068 mM for 4-methylumbelliferyl-N-acetyl-beta-D-glucosaminide (V331C mutant); Clostridium perfringens [Dorfmueller 2009]
- 0.013 mM for 4-methylumbelliferyl N-acetyl-beta-D-glucosaminide (N396A mutant); Clostridium perfringens [Rao 2006]
- 0.015 mM for 4-methylumbelliferyl N-acetyl-beta-D-glucosaminide (D401A mutant); Clostridium perfringens [Rao 2006]
- 0.016 mM for 4-nitrophenyl N-acetyl-beta-D-glucosaminide (D243N mutant); Bacteroides thetaiotaomicron [Dennis 2006]
- 0.028 mM for 4-methylumbelliferyl N-acetyl-beta-D-glucosaminide (W490A mutant); Clostridium perfringens [Rao 2006]
- 0.04 mM for 4-nitrophenyl N-acetyl-beta-D-glucosaminide (truncated enzyme OGA57-400/544-705, pH and temperature not specified in the publication); Homo sapiens [Elsen 2017]
- 0.041 mM for 4-methylumbelliferyl N-acetyl-beta-D-glucosaminide (Y335F mutant); Clostridium perfringens [Rao 2006]
- 0.07 mM for 4-nitrophenyl N-acetyl-beta-D-glucosaminide (truncated enzyme OGA14-400/554-705, pH and temperature not specified in the publication); Homo sapiens [Elsen 2017]
- 0.08 mM for 4-methylumbelliferyl 2-acetamido-2-deoxy-beta-D-glucopyranoside (D242N mutant, at a pH value of 8.5 the apparent Km is 12fold reduced (1 mM to 0.08 mM)); Bacteroides thetaiotaomicron [He 2010]
- 0.0849 mM for fluorescein di(N-acetyl-beta-D-glucosaminide) (O-GlcNAcase); Homo sapiens [Kim 2006]
- 0.092 mM for 4-nitrophenyl N-acetyl-beta-D-glucosaminide (D243A mutant); Bacteroides thetaiotaomicron [Dennis 2006]
- 0.1 mM for 4-methylumbelliferyl-N-acetyl-beta-D-glucosaminide (W490A mutant); Clostridium perfringens [Dorfmueller 2009]
- 0.121 mM for 4-nitrophenyl N-acetyl-beta-D-glucosaminide; Clostridium perfringens [Rao 2006]
- 0.16 mM for 4-nitrophenyl N-acetyl-beta-D-glucosaminide (OGA-FL); Homo sapiens [Macauley 2009]
- 0.17 mM for 4-nitrophenyl N-acetyl-beta-D-glucosaminide (full-length enzyme, pH and temperature not specified in the publication); Homo sapiens [Elsen 2017]
- 0.2 mM for 4-methylumbelliferyl N-acetyl-beta-D-glucosaminide (D175A mutant); Homo sapiens [Cetinbas 2006]
- 0.2 mM for 4-methylumbelliferyl N-acetyl-beta-D-glucosaminide (wild-type); Homo sapiens [Cetinbas 2006]
- 0.21 mM for 3,4-dinitrophenyl N-acetyl-beta-D-glucosaminide (wild-type); Homo sapiens [Cetinbas 2006]
- 0.21 mM for 4-nitrophenyl N-acetyl-beta-D-glucosaminide (wild-type); Homo sapiens [Cetinbas 2006]
- 0.22 mM for 3,4-dinitrophenyl N-acetyl-beta-D-glucosaminide (D175A mutant); Homo sapiens [Cetinbas 2006]
- 0.23 mM for 4-nitrophenyl N-acetyl-beta-D-glucosaminide (D175A mutant); Homo sapiens [Cetinbas 2006]
- 0.26 mM for 4-nitrophenyl N-acetyl-beta-D-glucosaminide (D177N mutant); Mus musculus [Toleman 2006]
- 0.28 mM for 4-nitrophenyl N-acetyl-beta-D-glucosaminide (wild-type); Bacteroides thetaiotaomicron [Dennis 2006]
- 0.3 mM for 3-fluoro-4-nitrophenyl N-acetyl-beta-D-glucosaminide (wild-type); Homo sapiens [Cetinbas 2006]
- 0.3 mM for 4-nitrophenyl N-acetyl-beta-D-glucosaminide; Bacteroides thetaiotaomicron [Dennis 2006]
- 0.31 mM for 3-fluoro-4-nitrophenyl N-acetyl-beta-D-glucosaminide (D175A mutant); Homo sapiens [Cetinbas 2006]
- 0.32 mM for 4-nitrophenyl N-acetyl-beta-D-glucosaminide (OGA-NV); Homo sapiens [Macauley 2009]
- 0.36 mM for 3,4-dinitrophenyl N-acetyl-beta-D-glucosaminide (D174A mutant (pH 5.0)); Homo sapiens [Cetinbas 2006]
- 0.38 mM for 3-fluoro-4-nitrophenyl N-acetyl-beta-D-glucosaminide (D174A mutant (pH 7.4)); Homo sapiens [Cetinbas 2006]
- 0.38 mM for 4-methylumbelliferyl N-trifluoroacetyl-beta-D-glucosaminide; Homo sapiens [Macauley 2005b]
- 0.41 mM for 4-nitrophenyl N-acetyl-beta-D-glucosaminide (Y282F mutant); Bacteroides thetaiotaomicron [Dennis 2006]
- 0.43 mM for 4-methylumbelliferyl N-acetyl-beta-D-glucosaminide; Homo sapiens [Kim 2006, Macauley 2005b]
- 0.45 mM for 4-methylumbelliferyl N-difluoroacetyl-beta-D-glucosaminide; Homo sapiens [Macauley 2005b]
- 0.46 mM for 4-nitrophenyl N-acetyl-beta-D-glucosaminide (C166S mutant); Mus musculus [Toleman 2006]
- 0.46 mM for 4-nitrophenyl N-acetyl-beta-D-glucosaminide (D174A mutant (pH 5.0)); Homo sapiens [Cetinbas 2006]
- 0.47 mM for 3-nitrophenyl N-acetyl-beta-D-glucosaminide (wild-type); Homo sapiens [Cetinbas 2006]
- 0.49 mM for 4-methylumbelliferyl N-fluoroacetyl-beta-D-glucosaminide; Homo sapiens [Macauley 2005b]
- 0.49 mM for 4-nitrophenyl N-acetyl-beta-D-glucosaminide (wild-type); Mus musculus [Toleman 2006]
- 0.56 mM for 3,4-dinitrophenyl N-acetyl-beta-D-glucosaminide (D174A mutant (pH 7.4)); Homo sapiens [Cetinbas 2006]
- 0.56 mM for 4-chlorophenyl N-acetyl-beta-D-glucosaminide (wild-type); Homo sapiens [Cetinbas 2006]
- 0.62 mM for phenyl N-acetyl-beta-D-glucosaminide (wild-type); Homo sapiens [Cetinbas 2006]
- 0.73 mM for 3-fluoro-4-nitrophenyl N-acetyl-beta-D-glucosaminide (D174A mutant (pH 5.0)); Homo sapiens [Cetinbas 2006]
- 0.81 mM for 4-nitrophenyl N-acetyl-beta-D-glucosaminide (truncated enzyme OGA1-662, pH and temperature not specified in the publication); Homo sapiens [Elsen 2017]
- 0.84 mM for N-acetyl-4-aminophenyl N-acetyl-beta-D-glucosaminide (wild-type); Homo sapiens [Cetinbas 2006]
- 0.95 mM for 3-nitrophenyl N-acetyl-beta-D-glucosaminide (D175A mutant); Homo sapiens [Cetinbas 2006]
- 0.95 mM for phenyl N-acetyl-beta-D-glucosaminide (D175A mutant); Homo sapiens [Cetinbas 2006]
- 0.97 mM for 4-nitrophenyl N-acetyl-beta-D-glucosaminide (D174N mutant); Mus musculus [Toleman 2006]
- 0.998 mM for 4-nitrophenyl N-acetyl-beta-D-glucosaminide (in the pancreas of rats treated with GlcN); Rattus norvegicus [Duran-Reyes 2010]
- 1 mM for 4-methylumbelliferyl 2-acetamido-2-deoxy-beta-D-glucopyranoside (D242N mutant, at a pH value of 8.5 the apparent Km is 12fold reduced (1 mM to 0.08 mM)); Bacteroides thetaiotaomicron [He 2010]
- 1 mM for 4-nitrophenyl N-acetyl-beta-D-glucosaminide (compared to the control, pancreas of rats treated with saline); Rattus norvegicus [Duran-Reyes 2010]
- 1.1 mM for 4-nitrophenyl N-acetyl-beta-D-glucosaminide; Homo sapiens [Wells 2002]
- 1.1 mM for 4-nitrophenyl N-acetyl-beta-D-glucosaminide (O-GlcNAcase); Homo sapiens [Kim 2006]
- 1.12 mM for 4-nitrophenyl N-acetyl-beta-D-glucosaminide (compared to the control, muscles of rats treated with saline); Rattus norvegicus [Duran-Reyes 2010]
- 1.18 mM for 4-nitrophenyl N-acetyl-beta-D-glucosaminide (Y137F mutant); Bacteroides thetaiotaomicron [Dennis 2006]

Enzyme: EC 3.2.1.169: protein O-GlcNAcase.

References:
[Ngoh 2009] Ngoh, G.A.; Facundo, H.T.; Hamid, T.; Dillmann, W.; Zachara, N.E.; Jones, S.P. Unique hexosaminidase reduces metabolic survival signal and sensitizes cardiac myocytes to hypoxia/reoxygenation injury (2009), Circ. Res., 104, 41-49.
[Dorfmueller 2009] Dorfmueller, H.C.; Borodkin, V.S.; Schimpl, M.; van Aalten, D.M.F. GlcNAcstatins are nanomolar inhibitors of human O-GlcNAcase inducing cellular hyper-O-GlcNAcylation (2009), Biochem. J., 420, 221-227.
[Lee 2006] Lee, T.N.; Alborn, W.E.; Knierman, M.D.; Konrad, R.J. The diabetogenic antibiotic streptozotocin modifies the tryptic digest pattern for peptides of the enzyme O-GlcNAc-selective N-acetyl-beta-D-glucosaminidase that contain amino acid residues essential for enzymatic activity (2006), Biochem. Pharmacol., 72, 710-718.
[Cetinbas 2006] Cetinbas, N.; Macauley, M.S.; Stubbs, K.A.; Drapala, R.; Vocadlo, D.J. Identification of Asp174 and Asp175 as the Key Catalytic Residues of Human O-GlcNAcase by Functional Analysis of Site-Directed Mutants (2006), Biochemistry, 45, 3835-3844.
[Toleman 2006] Toleman, C.; Paterson, A.J.; Kudlow, J.E. Location and characterization of the O-GlcNAcase active site (2006), Biochim. Biophys. Acta, 1760, 829-839.
[Macauley 2010] Macauley, M.S.; Vocadlo, D.J. Increasing O-GlcNAc levels: An overview of small-molecule inhibitors of O-GlcNAcase (2010), Biochim. Biophys. Acta, 1800, 107-121.
[Kim 2006] Kim, E.J.; Kang, D.O.; Love, D.C.; Hanover, J.A. Enzymatic characterization of O-GlcNAcase isoforms using a fluorogenic GlcNAc substrate (2006), Carbohydr. Res., 341, 971-982.
[Macauley 2009] Macauley, M.S.; Vocadlo, D.J. Enzymatic characterization and inhibition of the nuclear variant of human O-GlcNAcase (2009), Carbohydr. Res., 344, 1079-1084.
[He 2009] He, Y.; Martinez-Fleites, C.; Bubb, A.; Gloster, T.M.; Davies, G.J. Structural insight into the mechanism of streptozotocin inhibition of O-GlcNAcase (2009), Carbohydr. Res., 344, 627-631.
[Rao 2006] Rao, F.V.; Dorfmueller, H.C.; Villa, F.; Allwood, M.; Eggleston, I.M.; van Aalten, D.M. Structural insights into the mechanism and inhibition of eukaryotic O-GlcNAc hydrolysis (2006), EMBO J., 25, 1569-1578.
[He 2010] He, Y.; Macauley, M.S.; Stubbs, K.A.; Vocadlo, D.J.; Davies, G.J. Visualizing the Reaction Coordinate of an O-GlcNAc Hydrolase (2010), J. Am. Chem. Soc., 132, 1807-1809.
[Wells 2002] Wells, L.; Gao, Y.; Mahoney, J.A.; Vosseller, K.; Chen, C.; Rosen, A.; Hart, G.W. Dynamic O-glycosylation of nuclear and cytosolic proteins: further characterization of the nucleocytoplasmic beta-N-acetylglucosaminidase, O-GlcNAcase (2002), J. Biol. Chem., 277, 1755-1761.
[Macauley 2005b] Macauley, M.S.; Whitworth, G.E.; Debowski, A.W.; Chin, D.; Vocadlo, D.J. O-GlcNAcase uses substrate-assisted catalysis: kinetic analysis and development of highly selective mechanism-inspired inhibitors (2005), J. Biol. Chem., 280, 25313-25322.
[Dennis 2006] Dennis, R.J.; Taylor, E.J.; Macauley, M.S.; Stubbs, K.A.; Turkenburg, J.P.; Hart, S.J.; Black, G.N.; Vocadlo, D.J.; Davies, G.J. Structure and mechanism of a bacterial beta -glucosaminidase having O-GlcNAcase activity (2006), Nat. Struct. Mol. Biol., 13, 365-371.
[Stubbs 2006] Stubbs, K.A.; Zhang, N.; Vocadlo, D.J. A divergent synthesis of 2-acyl derivatives of PUGNAc yields selective inhibitors of O-GlcNAcase (2006), Org. Biomol. Chem., 4, 839-845.
[Duran-Reyes 2010] Duran-Reyes, G.; Pascoe-Lira, D.; Garcia-Macedo, R.; Medina-Navarro, R.; Rosales-Torres, A.M.; Vergara-Onofre, M.; Foyo-Niembro, E.; Gutierrez-Rodriguez, M.E.; Garcia-Gutierrez, M.T.; Valladares-Salgado, A.; Kumate, J.; Cruz, M. O-GlcNAc-selective-N-acetyl-beta-D-glucosaminidase activity and mRNA expression in muscle is related to glucosamine-induced insulin resistance (2010), Pharmacology, 85, 121-130.
[Dong 1994] Dong, D.L.; Hart, G.W. Purification and characterization of an O-GlcNAc selective N-acetyl-beta-D-glucosaminidase from rat spleen cytosol (1994), J. Biol. Chem., 269, 19321-19330.
[Borodkin 2018] Borodkin, V.S.; Rafie, K.; Selvan, N.; Aristotelous, T.; Navratilova, I.; Ferenbach, A.T.; van Aalten, D.M.F. O-GlcNAcase fragment discovery with fluorescence polarimetry (2018), ACS Chem. Biol., 13, 1353-1360 .
[Mariappa 2015] Mariappa, D.; Selvan, N.; Borodkin, V.; Alonso, J.; Ferenbach, A.T.; Shepherd, C.; Navratilova, I.H.; van Aalten, D.M.F. A mutant O-GlcNAcase as a probe to reveal global dynamics of protein O-GlcNAcylation during Drosophila embryonic development (2015), Biochem. J., 470, 255-262 .
[Chen 2018] Chen, W.; Shen, S.; Dong, L.; Zhang, J.; Yang, Q. Selective inhibition of beta-N-acetylhexosaminidases by thioglycosyl-naphthalimide hybrid molecules (2018), Bioorg. Med. Chem., 26, 394-400 .
[Elsen 2017] Elsen, N.L.; Patel, S.B.; Ford, R.E.; Hall, D.L.; Hess, F.; Kandula, H.; Kornienko, M.; Reid, J.; Selnick, H.; Shipman, J.M.; Sharma, S.; Lumb, K.J.; Soisson, S.M.; Klein, D.J. Insights into activity and inhibition from the crystal structure of human O-GlcNAcase (2017), Nat. Chem. Biol., 13, 613-615 .